One subsystem of OptFlux repository model iFF708, a genome-scale metabolic model of an organism that the file does not name: 10 reactions.

- D-ribose 5-phosphate + ATP <-> 5-phospho-alpha-D-ribose 1-diphosphate + AMP in the cytosol. Ribose-phosphate pyrophosphokinase 4, no gene assigned.
- D-ribose 5-phosphate + ATP <-> 5-phospho-alpha-D-ribose 1-diphosphate + AMP in the cytosol. Ribose-phosphate pyrophosphokinase 5, no gene assigned.
- D-ribose 5-phosphate + ATP <-> 5-phospho-alpha-D-ribose 1-diphosphate + AMP in the cytosol. Ribose-phosphate pyrophosphokinase 3, no gene assigned.
- D-ribose 5-phosphate + ATP <-> 5-phospho-alpha-D-ribose 1-diphosphate + AMP in the cytosol. Ribose-phosphate pyrophosphokinase 2, no gene assigned.
- D-ribose 5-phosphate + ATP <-> 5-phospho-alpha-D-ribose 1-diphosphate + AMP in the cytosol. Ribose-phosphate pyrophosphokinase 1, no gene assigned.
- S-adenosyl-L-methionine + L-histidine -> S-adenosyl-L-homocysteine + N(pi)-methyl-L-histidine in the cytosol. HNRNP arginine N-methyltransferase, no gene assigned.
- allantoin <-> allantoate in the cytosol. Allantoinase, no gene assigned.
- allantoate <-> urea + (-)-ureidoglycolate in the cytosol. Allantoicase, no gene assigned.
- (-)-ureidoglycolate <-> glyoxylate + CO2 + 2 NH3 in the cytosol. Ureidoglycolate hydrolase, no gene assigned.
- S-adenosyl-L-methionine + 2-nonaprenyl-6-hydroxyphenol -> S-adenosyl-L-homocysteine + 2-nonaprenyl-6-methoxyphenol in the cytosol. Dimethyladenosine transferase, no gene assigned.

Subsystem: Histidine biosynthesis